CISH: innate immunity interactions
Curated in InnateDB. Organism: Homo sapiens.

CISH interacts with MIRLET7E (transcriptional regulation; MIRLET7E rna, CISH rna). enzymatic study, epithelial cell, biliary epithelial cell, PMID 19592657
CISH interacts with STAT5A (transcriptional regulation; CISH dna). electrophoretic mobility supershift assay, blast cell, PMID 15652752; electrophoretic mobility supershift assay, megakaryocytic leukemia cell line, PMID 9742102
CISH interacts with STAT5B (transcriptional regulation; CISH dna). electrophoretic mobility shift assay, megakaryocytic leukemia cell line, PMID 9742102
EPOR interacts with CISH (physical association). anti bait coimmunoprecipitation, megakaryocytic leukemia cell line, PMID 9774439; affinity chromatography technology, PMID 7796808
GHR interacts with CISH (physical association). pull down, kidney, PMID 10585430; affinity chromatography technology, PMID 10585430
IL2RB interacts with CISH (physical association; CISH dna). anti bait coimmunoprecipitation, lymphocyte, PMID 10514520; affinity chromatography technology, PMID 10514520
MIR98 interacts with CISH (transcriptional regulation; MIR98 rna, CISH rna). enzymatic study, epithelial cell, biliary epithelial cell, PMID 19592657
NFKBIA interacts with CISH (physical association; NFKBIA dna, CISH rna). anti tag coimmunoprecipitation, epithelial cell, biliary epithelial cell, PMID 19596990
PRLR interacts with CISH (physical association; CISH dna). anti tag coimmunoprecipitation, PMID 11713228